Organism: Staphylococcus aureus (strain MRSA252)

Member: Coproheme decarboxylase, gene chdC (SAR0593), UniProt Q6GJ81, EC 1.3.98.5
  Fe-coproporphyrin III + 2 H2O2 + 2 H(+) => heme b + 2 CO2 + 4 H2O [RHEA:56516]
  Fe-coproporphyrin III + H2O2 + H(+) => harderoheme III + CO2 + 2 H2O [RHEA:57940]
  harderoheme III + H2O2 + H(+) => heme b + CO2 + 2 H2O [RHEA:57944]
  Cofactors: Fe-coproporphyrin III
  Evidence for the pathway: by sequence model
Member: Coproporphyrin III ferrochelatase, gene cpfC (SAR1924), UniProt Q6GFM4, EC 4.99.1.9
  coproporphyrin III + Fe(2+) => Fe-coproporphyrin III + 2 H(+) [RHEA:49572]
  Location: Cytoplasm
  Evidence for the pathway: by sequence model

Pathway: protoheme biosynthesis (porphyrin-containing compound metabolism) in Staphylococcus aureus (strain MRSA252).
